Osugacestat (USAN/INN)
KEGG drug D12235

Properties
Formula: C26H26F6N4O3
Exact mass: 556.1909
Mol weight: 556.50

Efficacy
Antineoplastic, gamma-Secretase inhibitor

Targets
PSEN1/PSENEN/NCSTN/APH1A

Pathways of the targets
Wnt signaling pathway (hsa04310)
Notch signaling pathway (hsa04330)
Neurotrophin signaling pathway (hsa04722)

Classification
Target-based classification of drugs > Peptidases and inhibitors > Aspartic peptidases > Presenilin family > PSEN1/PSENEN/NCSTN/APH1A

Cross-references
CAS: 1401066-79-2
PubChem: 497620648
